Organism: Homo sapiens

Complexes listed under this subunit:
[this subunit] x4 [PDB; PDB:6dhs]
DCS complex: PTBP1, [this subunit], KHSRP, PTBP2 [CORUM; PMID 11003644]
HNRPF-HNRPH1 complex: [this subunit], HNRNPF [CORUM, Compleat; PMID 9858532]
DCS complex (PTBP1, PTBP2, HNRPH1, HNRPF): PTBP1, [this subunit], HNRNPF, PTBP2 [CORUM, Compleat; PMID 11003644]
DCS complex (Ptbp1, Ptbp2, Hnrph1, Hnrpf): PTBP3, PTBP1, [this subunit], HNRNPF, PTBP2 [Compleat; PMID 11003644]

Subunit: HNRNPH1